Possible Homo sapiens genes, matched automatically to the figure's text: MLST8, DEPTOR, EPCAM, HIF1A

Caption: mTORis inhibit tumor metastasis to the lungs by suppressing EMT, tumor proliferation, and angiogenesis, whereas CNIs exert the opposite effect. (1) mTORis first binds to FKBP12, forming an mTORi-FKBP12 complex, which then inhibits mTORC1 activity. This inhibition upregulates EpCAM expression and downregulates HIF1a and VEGF activity. (2) CNIs bind to FKBP12 to form a CNI-FKBP12 complex, which inhibits calcineurin activity. CNIs increase ROS levels, thereby activating the TGF-β/SMAD signaling pathway. Inhibition of calcineurin also activates the IFI27 and VEGFA pathways. (3) mTORi-induced upregulation of EpCAM suppresses EMT, while downregulation of HIF1α and VEGF inhibits angiogenesis and tumor proliferation. Conversely, the CNI-activated TGF-β/SMAD pathway promotes EMT and the IFI27 and VEGFA pathways enhance angiogenesis and tumor proliferation. FKBP12, FK506-binding protein 12; EpCAM, epithelial cell adhesion molecule; HIF1α, hypoxia-inducible factor 1-alpha; VEGF, vascular endothelial growth factor; ROS, reactive oxygen species; SMAD, Sma and Mad related protein; TGF-β, transforming growth factor beta; IFI27, interferon alpha-inducible protein 27; VEGFA, vascular endothelial growth factor A
Paper: Impact of immunosuppressants on tumor pulmonary metastasis: new insight into transplantation for hepatocellular carcinoma. Jinyan Chen, et al. Cancer Biol Med. 2024 Nov 15;21(11). PMC11667780, F2
Pathway figure: mTORis inhibit tumor metastasis to the lungs by suppressing EMT, tumor proliferation, and angiogenesis, whereas CNIs exert the opposite effect
